Organism: Geobacter sp. (strain M21)

Sub-pathway: L-methionine from S-methyl-5-thio-alpha-D-ribose 1-phosphate
Step 1 of 6: Methylthioribose-1-phosphate isomerase, gene mtnA (GM21_3753), UniProt C6E6Z4, EC 5.3.1.23
  5-(methylsulfanyl)-alpha-D-ribose 1-phosphate = 5-(methylsulfanyl)-D-ribulose 1-phosphate [RHEA:19989]
  Evidence for the pathway: by sequence model

Pathway: L-methionine biosynthesis via salvage pathway (amino-acid biosynthesis) in Geobacter sp. (strain M21).
